CNGA1+CNGB1
Organism: Homo sapiens
Identifier: complex of P29973_Q14028

Regulation collected from pathway and interaction resources:
CNGB1 (Cyclic nucleotide-gated channel beta-1) acts on CNGA1+CNGB1 [Cellinker; PMID 11739960, 12626507]

Intercellular roles and location: adhesion, cell adhesion, ion channel, plasma membrane, receptor, transmembrane, transporter